Possible Homo sapiens genes, matched automatically to the figure's text: LGR4, BMP2, NFATC1, RSPO1, LRP5, CTNNB1, ATF4, PDK1

Caption: Molecular mechanisms of LGR4 in bone metabolism. (Left) Competitive binding of LGR4 and RANK to RANKL activates the GSK-3β signaling pathway and inhibits the RANKL-RANK signaling pathway, which inhibits the production of the transcription factor NEATC1, thereby inhibiting differentiation of osteoclast precursor cells (OPCs) to osteoclasts (OCs) and podosomes fusion. miR-34c could have been the transcription of lgr4 mRNA. (Middle) RSPO1 binding to LGR4 activates Wnt/β-catenin, which promotes ALP production and the differentiation of bone marrow mesenchymal stem cells (BMSCs) to osteoblasts(OBs). miR-137 and miR-193a-3p could have been the transcription of lgr4 mRNA, inhibiting this process. BMP9 and BMP2 could promote the expression of LGR4 and the expression of LGR4 in turn promotes their production. (Right) LGR4 activates the cAMP-PKA signaling pathway by binding to ligands and thus promotes the secretion of ATF4, which is essential for bone formation and development. And LGR4 can Stabilize with Lrp5 and activate the GSK-3β signaling pathway, which promotes the expression of PDK1 and bone development
Paper: The role of LGR4 in bone metabolism and tumor bone metastasis. Jiawang Huang, et al. Front Endocrinol (Lausanne). 2025;16(NA). PMC12133554, F1
Pathway figure: Molecular mechanisms of LGR4 in bone metabolism
